Reaction: ent-Cassa-12,15-dien-2-one + [Reduced NADPH---hemoprotein reductase] + Oxygen <=> ent-3beta-Hydroxycassa-12,15-dien-2-one + [Oxidized NADPH---hemoprotein reductase] + H2O
KEGG reaction R11984

Equation
ent-Cassa-12,15-dien-2-one + [Reduced NADPH---hemoprotein reductase] + Oxygen <=> ent-3beta-Hydroxycassa-12,15-dien-2-one + [Oxidized NADPH---hemoprotein reductase] + H2O

Compounds
* H2O (C00001, H2O)
* Oxygen (C00007, O2)
* [Reduced NADPH---hemoprotein reductase] (C03024)
* [Oxidized NADPH---hemoprotein reductase] (C03161)
* ent-3beta-Hydroxycassa-12,15-dien-2-one (C21826, C20H30O2)
* ent-Cassa-12,15-dien-2-one (C21828, C20H30O)

Substrate-product pairs
* ent-3beta-Hydroxycassa-12,15-dien-2-one / ent-Cassa-12,15-dien-2-one (RC03493)

Enzymes
* ent-cassadiene hydroxylase (EC 1.14.14.69)

Comment
* the last step of three-step reaction (see R11981, R11982+R11983+R11984)

Cross-references
* RHEA: 55495
